Pathway: 1-deoxy-D-xylulose 5-phosphate biosynthesis
Organism: Symbiobacterium thermophilum (strain DSM 24528 / JCM 14929 / IAM 14863 / T)

Class: Metabolic intermediate biosynthesis

Sub-pathway: 1-deoxy-D-xylulose 5-phosphate from D-glyceraldehyde 3-phosphate and pyruvate
Step 1 of 1: 1-deoxy-D-xylulose-5-phosphate synthase, gene dxs (STH1842), UniProt Q67NB6, EC 2.2.1.7
  D-glyceraldehyde 3-phosphate + pyruvate + H(+) = 1-deoxy-D-xylulose 5-phosphate + CO2 [RHEA:12605]
  Cofactors: Mg(2+), thiamine diphosphate
  Evidence for the pathway: by sequence model
